Automatic matches of the figure's words to Homo sapiens gene names (unchecked): SHH, PTCH1, KIF7, SUFU, SMO, GLI2, GLI1, NANOG, SOX2

Caption: The canonical Shh signalling pathway. (A) When no Shh ligand is present, the signalling pathway is inactive. PTCH1 binds to SMO, inhibiting it and preventing it from binding to SUFU. SUFU binds GLIFL and KIF7. A protein complex consisting of PKA, PK1 and GSK3 binds to and phosphorylates GLIFL. SUFU then cleaves GLIFL to GliRepressor consisting of GLI2/3 proteins. GliRepressor moves into the nucleus and inhibits transcription of Shh/Gli1 signalling genes. (B) When Shh ligand is present, it binds to PTCH1, inhibiting its ability to inactivate SMO. SMO then binds to SUFU which is bound to KIF7 and GLIFL. SMO inhibits SUFU to prevent phosphorylation of GLIFL, allowing KIF7 to detach from the complex and migrate to the cilia. GLIFL cleaved into GLI1/2. The GLI1/2 protein then migrates into the nucleus and initiates transcription and translation of PTCH1, NANOG, SOX2, c-MYC and other Shh related genes. These proteins then maintain the stem cell properties of the cell, enabling replicative immortality. The red X indicates the inhibition of SMO and the Phosphorylation of GLIFL is being inhibited
Paper: Unravelling the Mysteries of the Sonic Hedgehog Pathway in Cancer Stem Cells: Activity, Crosstalk and Regulation. Carlo Berrino, et al. Curr Issues Mol Biol. 2024 Jun;46(6). PMC11202538, F1
Pathway figure: Canonical Shh signalling pathway
